Organism: Shouchella clausii (strain KSM-K16) (Alkalihalobacillus clausii)

Member: Elongation factor P, gene efp (ABC2482), UniProt Q5WF43
  Location: Cytoplasm
  Function: Involved in peptide bond synthesis. Stimulates efficient translation and peptide-bond synthesis on native or reconstituted 70S ribosomes in vitro. Probably functions indirectly by altering the affinity of the ribosome for aminoacyl-tRNA, thus increasing their reactivity as acceptors for peptidyl transferase.
  Evidence for the pathway: by sequence model

Pathway: polypeptide chain elongation (protein biosynthesis) in Shouchella clausii (strain KSM-K16) (Alkalihalobacillus clausii).
